Maf1 (MGI:MGI:1916127)
GO-CAM causal activity model. Organism: Mus musculus.

Other statements:
- Maf1 (located in axon) [sequence orthology: GO_REF:0000008]
- Maf1 (located in cytosol) [sequence orthology: GO_REF:0000008]
- Maf1 (located in dendrite) [sequence orthology: GO_REF:0000008]
- Maf1 (located in inhibitory synapse) [sequence orthology: GO_REF:0000008]
- Maf1 (located in nucleus) [sequence orthology: GO_REF:0000008]
- Maf1 (located in plasma membrane) [sequence orthology: GO_REF:0000008]